Organism: Trichormus variabilis (strain ATCC 29413 / PCC 7937) (Anabaena variabilis)

Sub-pathway: 1,4-dihydroxy-2-naphthoate from chorismate
Step 2 of 7: 2-succinyl-5-enolpyruvyl-6-hydroxy-3-cyclohexene-1-carboxylate synthase, gene menD (Ava_4706), UniProt Q3M3Y3, EC 2.2.1.9
  isochorismate + 2-oxoglutarate + H(+) = 5-enolpyruvoyl-6-hydroxy-2-succinyl-cyclohex-3-ene-1-carboxylate + CO2 [RHEA:25593]
  Cofactors: Mg(2+), Mn(2+), thiamine diphosphate
  Function: Catalyzes the thiamine diphosphate-dependent decarboxylation of 2-oxoglutarate and the subsequent addition of the resulting succinic semialdehyde-thiamine pyrophosphate anion to isochorismate to yield 2-succinyl-5-enolpyruvyl-6-hydroxy-3-cyclohexene-1-carboxylate (SEPHCHC).
  Evidence for the pathway: by sequence model
Step 7 of 7: 1,4-dihydroxy-2-naphthoyl-CoA hydrolase, gene Ava_0397, UniProt Q3MG63, EC 3.1.2.28
  1,4-dihydroxy-2-naphthoyl-CoA + H2O = 1,4-dihydroxy-2-naphthoate + CoA + H(+) [RHEA:26309]
  Function: Catalyzes the hydrolysis of 1,4-dihydroxy-2-naphthoyl-CoA (DHNA-CoA) to 1,4-dihydroxy-2-naphthoate (DHNA), a reaction involved in phylloquinone (vitamin K1) biosynthesis.
  Evidence for the pathway: by sequence model

Pathway: 1,4-dihydroxy-2-naphthoate biosynthesis (quinol/quinone metabolism) in Trichormus variabilis (strain ATCC 29413 / PCC 7937) (Anabaena variabilis).
